References for The Archaeal Virus-Associated Pyramid (A-VAP) Family (TC 1.J.1)

Quax, T.E., S. Lucas, J. Reimann, G. Pehau-Arnaudet, M.C. Prevost, P. Forterre, S.V. Albers, and D. Prangishvili. (2011). Simple and elegant design of a virion egress structure in Archaea. Proc. Natl. Acad. Sci. USA 108: 3354-3359.
Snyder, J.C., S.K. Brumfield, N. Peng, Q. She, and M.J. Young. (2011). Sulfolobus turreted icosahedral virus c92 protein responsible for the formation of pyramid-like cellular lysis structures. J. Virol. 85: 6287-6292.